A lipid-related gene of Danio rerio (LIPID MAPS Proteome Database).

GO function: DNA binding (IEA)
GO component: integral component of membrane (IEA); nucleus (IEA)
Domains: Homeobox domain; Homeodomain-like; Longevity assurance, LAG1/LAC1; TRAM/LAG1/CLN8 homology domain

This is cers5, ceramide synthase 5 (Danio rerio).